rela (ZFIN:ZDB-GENE-040825-4)
GO-CAM causal activity model. Organism: Danio rerio.

Annotated activities:
- rela has DNA-binding transcription factor activity, RNA polymerase II-specific [PMID 19307597]
- rela acts causally upstream of or within anterior/posterior axis specification [PMID 21439961]
- rela acts causally upstream of or within positive regulation of apoptotic process [PMID 16507571]
- rela acts causally upstream of or within negative regulation of apoptotic process [PMID 19307597]
- rela acts causally upstream of or within mesoderm development [PMID 15169890]
Other statements:
- rela (located in nucleus) [PMID 19307597]